CASQ2 mutation
KEGG variant 845v1, Homo sapiens
Type: Loss of function
Gene: CASQ2  calsequestrin 2

[Variations]
- mutations; OmimVar: 114251

[Networks]
- Calcium signaling (nt06528)

[Diseases]
- Catecholaminergic polymorphic ventricular tachycardia (H01019)

[References]
- Wleklinski MJ et al. Molecular and tissue mechanisms of catecholaminergic polymorphic ventricular tachycardia. J Physiol 598:2817-2834 (2020) doi:10.1113/JP276757
